Regulated entity: PKA
Type: protein family
Organism: Homo sapiens
Identifier: SIGNOR-PF17
Members: PRKACA, PRKACG, PRKACB

Curated causal relations that act on it:
ADCY3 (Adenylate cyclase type 3) up-regulates the activity of PKA (protein family) by binding.
  Evidence (PMID 33802009; Homo sapiens, HaCaT cell): Although the generated cAMP is primarily involved in transmitting odor information to the olfactory bulbs in the brain, it has been demonstrated that an increase in cellular cAMP by ADCY3 could stimulate protein kinase A (PKA) signaling, which is well-known to regulate diverse physiological and pathological processes

AKAP11 (A-kinase anchor protein 11) up-regulates the quantity of PKA (protein family) by binding.
  Evidence (PMID 21776420; Homo sapiens): We show that IQGAP2 is regulated by an interaction with the A-kinase anchoring protein AKAP220. Phosphorylation of IQGAP2 via AKAP220-anchored PKA leads to enhanced Rac binding. Since AKAPs function to direct PKA toward specific substrates, we proposed that the formation of an IQGAP2/AKAP220/PKA ternary complex sharpens the response to cAMP.

3',5'-cyclic AMP (small molecule) up-regulates the activity of PKA (protein family) by chemical activation.
  Evidence (PMID 26687711; Homo sapiens): Inactive PKA exists as a holoenzyme, comprised of two regulatory (R) subunits and two catalytic subunits . In the presence of cAMP, the holoenzyme becomes active by binding two cAMP molecules cooperatively to each R subunit, resulting in a conformational change in the R subunits, thus releasing the two C subunits to phosphorylate downstream targets

AKAP12 (A-kinase anchor protein 12) up-regulates the activity of PKA (protein family) by relocalization.
  Evidence (PMID 14657015): A-kinase-anchoring protein 250 (AKAP250; gravin) acts as a scaffold that binds protein kinase A (PKA), protein kinase C and protein phosphatases, associating reversibly with the beta(2)-adrenergic receptor.

AKAP11 (A-kinase anchor protein 11) down-regulates the activity of PKA (protein family) by binding.
  Evidence (PMID 26088133): A-kinase anchoring protein 220 (AKAP220) is a multivalent anchoring protein that can sequester a variety of signal transduction enzymes. These include protein kinase A (PKA) and glycogen synthase kinase 3beta (GSK3beta).

PDE2A (cGMP-dependent 3',5'-cyclic phosphodiesterase) down-regulates the activity of PKA (protein family) by binding.
  Evidence (PMID 36476859): We show that caffeine, by inhibiting PDE2, enhances PKA phosphorylation leading to mitochondrial NCLX activation, thereby reducing neuronal excitotoxicity and enhancing learning in mice.

PPP1R1B (Protein phosphatase 1 regulatory subunit 1B) down-regulates the activity of PKA (protein family) by binding.
  Evidence (PMID 10604473; Homo sapiens, neuron): We find that DARPP-32 is converted into an inhibitor of PKA when phosphorylated at threonine 75 by cyclin-dependent kinase 5 (Cdk5). Cdk5 phosphorylates DARPP-32 in vitro and in intact brain cells. Phospho-Thr 75 DARPP-32 inhibits PKA in vitro by a competitive mechanism.